MNXR165738: [heparan sulfate]-glucosamine 3-sulfotransferase 1

Reaction: alpha-D-glucosaminyl-[heparan sulfate](n) (MNXM1088994) + 3'-phosphoadenylyl sulfate (MNXM1104555) = 3-sulfo-alpha-D-glucosaminyl-[heparan sulfate](n) (MNXM1088995) + adenosine 3',5'-bisphosphate (MNXM1103458)
Not balanced or not checked.
Compounds:
- alpha-D-glucosaminyl-[heparan sulfate](n) (MNXM1088994; rheaP:9830)
- 3'-phosphoadenylyl sulfate (MNXM1104555; chebi:58339), C10H11N5O13P2S, charge -4, SMILES NC1=NC=NC2=C1N=CN2[C@@H]1O[C@H](COP(=O)([O-])OS(=O)(=O)[O-])[C@@H](OP(=O)([O-])[O-])[C@H]1O
- 3-sulfo-alpha-D-glucosaminyl-[heparan sulfate](n) (MNXM1088995; rheaP:9831)
- adenosine 3',5'-bisphosphate (MNXM1103458; chebi:58343), C10H11N5O10P2, charge -4, SMILES NC1=NC=NC2=C1N=CN2[C@@H]1O[C@H](COP(=O)([O-])[O-])[C@@H](OP(=O)([O-])[O-])[C@H]1O
EC numbers: 2.8.2.23 ([heparan sulfate]-glucosamine 3-sulfotransferase 1); 2.8.2.29 ([heparan sulfate]-glucosamine 3-sulfotransferase 2); 2.8.2.30 ([heparan sulfate]-glucosamine 3-sulfotransferase 3)

The same reaction in each source database:
- Rhea 15461: alpha-D-glucosaminyl-[heparan sulfate](n) + 3'-phosphoadenylyl sulfate = 3-sulfo-alpha-D-glucosaminyl-[heparan sulfate](n) + adenosine 3',5'-bisphosphate + H(+)
